Defective SLC26A3 causes congenital secretory chloride diarrhea 1 (DIAR1)

Organism: Homo sapiens
Source: Reactome R-HSA-5619085

Solute carrier (SLC) genes that code chloride (Cl-)/bicarbonate (HCO3-) exchanger proteins are the SLC4 and SLC26 families. The chloride anion exchanger SLC26A3 (aka down-regulated in adenoma, DRA) mediates electrolyte and fluid absorption in the colon. It is also localised to the midpiece tail membrane of sperm where it plays a role in Cl-/HCO3- homeostasis during sperm epididymal maturation. Defects in SLC26A3 cause congenital chloride diarrhea 1 (DIAR1), a disease characterised by watery stools containing an excess of chloride resulting in dehydration, hypokalemia, and metabolic alkalosis (Alper & Sharma 2013, Wedenoja et al. 2011).
Evidence (PubMed): 21394828, 23506885

Part of: SLC transporter disorders

Steps:

Reaction 1: SLC26A3 does not exchange Cl- for HCO3-
Failed reaction: it does not take place, and no products form. Normal inputs: HCO3- [cytosol] + Cl- [extracellular region]
Defective catalyst: SLC26A3 mutants [plasma membrane], lacking its normal solute:inorganic anion antiporter activity
Solute carrier (SLC) genes that code chloride (Cl-)/bicarbonate (HCO3-) exchanger proteins are the SLC4 and SLC26 families. The chloride anion exchanger SLC26A3 (aka down-regulated in adenoma, DRA) mediates electrolyte and fluid absorption in the colon. Defects in SLC26A3 cause congenital chloride diarrhea 1 (DIAR1), a disease characterised by watery stools containing an excess of chloride resulting in dehydration, hypokalemia, and metabolic alkalosis. Mutations in SLC26A3 causing DIAR1 include W462*, G187*, I675dup and V317del (Hoglund et al. 1996, 1998, Makela et al. 2002).
Where:
  HCO3- = hydrogencarbonate
  SLC26A3 mutants = any of SLC26A3 G187*, SLC26A3 I675dup, SLC26A3 V317del, SLC26A3 W462*
  SLC26A3 I675dup: with Insertion of residues 675 to 675 at 676 from UniProt:P40879 SLC26A3
  SLC26A3 V317del: with Deletion of residues 317 to 317
Evidence (PubMed): 12442266, 8896562, 9718329

Participating genes (1): SLC26A3